UMP biosynthesis via salvage pathway in Geobacillus thermodenitrificans (strain NG80-2)

Class: Pyrimidine metabolism

Sub-pathway: UMP from uridine
Step 1 of 1: Uridine kinase, gene udk (GTNG_2481), UniProt A4IR72, EC 2.7.1.48
  uridine + ATP = UMP + ADP + H(+) [RHEA:16825]
  cytidine + ATP = CMP + ADP + H(+) [RHEA:24674]
  Location: Cytoplasm
  Evidence for the pathway: by sequence model
